Organism: Mus musculus

Receptors in cell-cell communication lists:
Efna1 (Ephrin-A1): listed by ConnectomeDB2025; inferred from the human pair; PMID 15777695
Efna2 (Ephrin-A2): listed by ConnectomeDB2025; inferred from the human pair; PMID 15777695
Efna3 (Ephrin-A3): listed by ConnectomeDB2025; inferred from the human pair; PMID 15777695
Efna4 (Ephrin-A4): listed by ConnectomeDB2025; inferred from the human pair; PMID 15777695
Efna5 (Ephrin-A5): listed by ConnectomeDB2025; most lists have ligand and receptor the other way round; inferred from the human pair; PMID 15777695

Ligand: Epha10
Protein name: Ephrin type-A receptor 10